THOC1: pathway-derived functional interactions
Reactome functional interaction network. Organism: Homo sapiens.

THOC1 acts on [catalysis, same complex, shared input] NXF1, NXF2, NXT1.
THOC1 is acted on by [activation, shared input] AAAS, NDC1, NUP107, NUP133, NUP153, NUP155, NUP160, NUP188, NUP205, NUP210, NUP214, NUP35, NUP37, NUP42, NUP43, NUP50, NUP54, NUP58, NUP62, NUP85, NUP88, NUP93, NUP98, POM121, POM121C, RAE1, RANBP2, SEC13, SEH1L, TPR.
THOC1 is acted on by [catalysis, same complex, shared input] CLP1, CPSF6, CPSF7, NUDT21, PCF11.
THOC1 is functionally linked, without direction, to [same complex, shared input] ALYREF, CASC3, CDC40, CHTOP, CPSF1, CPSF2, CPSF3, CPSF4, CSTF1, CSTF2, CSTF2T, CSTF3, DDX39A, DDX39B, DHX38, EIF4A3, FIP1L1, MAGOH, MAGOHB, NCBP1, NCBP2, PABPN1, PAPOLA, POLDIP3, RBM8A, RNPS1, SARNP, SLU7, SRRM1, SRSF1, SRSF11, SRSF2, SRSF3, SRSF4, SRSF5, SRSF6, SRSF7, SRSF9, SYMPK, U2AF1, U2AF1L4, U2AF2, UPF3B, WDR33, ZC3H11A.
THOC1 is functionally linked, without direction, to [same complex] THOC2, THOC3, THOC5, THOC6, THOC7.